Organism: Mus musculus

Ligands in cell-cell communication lists:
- Il31 (Interleukin-31): listed by CellChatDB v2; IL6 signalling; secreted signaling; KEGG: mmu04060

Receptor: Il31ra+Osmr